Disease: Azoospermia
KEGG disease H00890
Category: Reproductive system disease

Azoospermia is a disorder in which there is a complete absence of sperm in the semen. It is classified as obstructive azoospermia caused by problems with sperm transport and nonobstructive azoospermia caused by failure of spermatogenesis. Y-linked gene USP9Y has been implicated in moderate oligoasthenoteratozoospermia and azoospermia. SYCP3 mutations lead to complete infertility due to meiotic arrest.

[Genes]
(SPGFY2) USP9Y (ubiquitin specific peptidase 9 Y-linked)
(SPGF4) SYCP3 (synaptonemal complex protein 3)
(OAZON) CLDN2 (claudin 2)

[Parent group]
Spermatogenic failure

[Subgroups]
Y-linked nonobstructive azoospermia (SPGFY2)
Azoospermia due to perturbations of meiosis (SPGF4)
Obstructive azoospermia with nephrolithiasis (OAZON)

[Classification]
Human diseases in ICD-11 classification > 16 Diseases of the genitourinary system > Diseases of the male genital system > GB04  Male infertility

[Cross-references]
ICD-11: GB04.0
MeSH: D053713 C564030 C536875
OMIM: 415000 270960 301060

[References]
Lee JY et al. Role of genetics in azoospermia. Urology 77:598-601 (2011) doi:10.1016/j.urology.2010.10.001
Tyler-Smith C and Krausz C. The will-o'-the-wisp of genetics--hunting for the azoospermia factor gene. N Engl J Med 360:925-7 (2009) doi:10.1056/NEJMe0900301
Luddi A et al. Spermatogenesis in a man with complete deletion of USP9Y. N Engl J Med 360:881-5 (2009) PMID:19246359 [USP9Y]
Miyamoto T et al. Azoospermia in patients heterozygous for a mutation in SYCP3. Lancet 362:1714-9 (2003) PMID:14643120 [SYCP3]
Bolor H et al. Mutations of the SYCP3 gene in women with recurrent pregnancy loss. Am J Hum Genet 84:14-20 (2009) PMID:19110213 [SYCP3]
Askari M et al. Identification of a missense variant in CLDN2 in obstructive azoospermia. J Hum Genet 64:1023-1032 (2019) PMID:31320686 [CLDN2]
